Organism: Mus musculus

Ligands in cell-cell communication lists:
App (Amyloid-beta precursor protein): listed by CellTalkDB, ConnectomeDB2025; PMID 26581893
Arachidonic acid: listed by MEBOCOST; metabolite receptor
Serotonin: listed by MEBOCOST; metabolite receptor; PMID 24259679
Succinic acid: listed by MEBOCOST; metabolite receptor

Receptor: Trpc6
Protein name: Short transient receptor potential channel 6